MNXR103493: RE0937

Reaction: Neocasomorphin (MNXM1363648) + H2O (WATER) = Neocasomorphin (1-5) (MNXM158696) + L-isoleucine (MNXM728337)
Mass and charge balanced.

The same reaction in each source database:
- BiGG RE0937C (RE0937): L-Isoleucine + Neocasomorphin (1-5) = H2O H2O + Neocasomorphin
- BiGG RE0937E (RE0937): L-Isoleucine + Neocasomorphin (1-5) = H2O H2O + Neocasomorphin
